Organism: Homo sapiens

Regulation collected from pathway and interaction resources:
1. FOXP3 (Forkhead box protein P3) induces transcription of [this gene product] [ExTRI, HTRIdb, NTNU.Curated, TRRUST, DoRothEA confidence D; PMID 17641056, 20554955]
2. FOSB+JUN complex induces transcription of [this gene product] [ExTRI, NTNU.Curated; PMID 21152300]
3. FOSB+JUNB complex induces transcription of [this gene product] [ExTRI, NTNU.Curated; PMID 21152300]
4. FOSB+JUND complex induces transcription of [this gene product] [ExTRI, NTNU.Curated; PMID 21152300]
5. FOSL1+JUN complex induces transcription of [this gene product] [ExTRI, NTNU.Curated; PMID 21152300]
6. FOSL1+JUNB complex induces transcription of [this gene product] [ExTRI, NTNU.Curated; PMID 21152300]
7. FOSL1+JUND complex induces transcription of [this gene product] [ExTRI, NTNU.Curated; PMID 21152300]
8. FOSL2+JUN complex induces transcription of [this gene product] [ExTRI, NTNU.Curated; PMID 21152300]
9. FOSL2+JUNB complex induces transcription of [this gene product] [ExTRI, NTNU.Curated; PMID 21152300]
10. FOSL2+JUND complex induces transcription of [this gene product] [ExTRI, NTNU.Curated; PMID 21152300]
11. FOS+JUN complex induces transcription of [this gene product] [ExTRI, NTNU.Curated; PMID 21152300]
12. FOS+JUNB complex induces transcription of [this gene product] [ExTRI, NTNU.Curated; PMID 21152300]
13. FOS+JUND complex induces transcription of [this gene product] [ExTRI, NTNU.Curated; PMID 21152300]
14. JUN complex induces transcription of [this gene product] [ExTRI, NTNU.Curated; PMID 21152300]
15. JUN (Transcription factor Jun) induces transcription of [this gene product] [NTNU.Curated; PMID 21152300]
16. JUNB complex induces transcription of [this gene product] [ExTRI, NTNU.Curated; PMID 21152300]
17. JUNB+JUND complex induces transcription of [this gene product] [ExTRI, NTNU.Curated; PMID 21152300]
18. JUND complex induces transcription of [this gene product] [ExTRI, NTNU.Curated; PMID 21152300]
19. JUN+JUNB complex induces transcription of [this gene product] [ExTRI, NTNU.Curated; PMID 21152300]
20. JUN+JUND complex induces transcription of [this gene product] [ExTRI, NTNU.Curated; PMID 21152300]
21. RXRA (Retinoic acid receptor RXR-alpha) induces transcription of [this gene product] [TRRUST, DoRothEA confidence D; PMID 24373795]
22. VDR (Vitamin D3 receptor) induces transcription of [this gene product] [TRRUST, DoRothEA confidence D; PMID 24373795]
23. Binding partners, no direction known: CAT [HPRD, InnateDB; PMID 16482509]; FLNA [HPRD, InnateDB; PMID 16482509]; FUT7 [HPRD, InnateDB; PMID 16482509]; GLDC [HPRD, InnateDB; PMID 16482509]; LUC7L3 [HPRD, InnateDB; PMID 16482509]; PTPN6 [HPRD, InnateDB; PMID 16482509]; TLR1 [HINT, HPMR, HPRD, InnateDB; PMID 15728506, 23155421]; [this gene product] [HINT, InnateDB; PMID 15728506, 18332149, 23155421]; TLR2 [HINT, HPMR, HPRD, InnateDB; PMID 15728506, 23155421, 20348427]

Intercellular roles and location: cell surface, extracellular, intracellular, plasma membrane transmembrane, receptor, transmembrane, transmembrane predicted

Target: TLR10
Identifier: Q9BXR5
Protein name: Toll-like receptor 10